Pathway figure: PI-3K/Akt signaling pathway
Paper: Molecular imaging of protein kinases. Limin Zhang, et al. Cell Cycle. ;7(3):314-317. PMC3160745, Figure 1
Candidate Homo sapiens genes, from OCR of the figure and alias matching: PDK1, PTEN, IRS1, MDM2, MTOR, GSK3B, BAD

Caption: PI-3K/Akt signaling pathway. Phosphoinositide 3-kinase (PI-3K) is activated through stimulation of receptor tyrosine kinases (RTKs) and the concomitant assembly of receptor-PI-3K complexes at the membrane. PI-3K catalyses the conversion of Ptdlns(4,5)P2 (PIP2) to Ptdlns(3,4,5)P2 (PIP3) which serves as a second messenger and helps to activate Akt. The activated Akt by PDK1 mediates several cellular targets, such as MDM2, mTOR, GSK3β, NFκB, FKHR and BAD. The regulation of these targets results in increased cellular growth, survival, proliferation and decreased apoptosis.
